A biosynthetic gene cluster
Organism: Streptomyces netropsis (NCBI taxon 55404)
Biosynthetic class: NRPS, Type I
Locus: KJ634466.1. Evidence linking the locus to the compound: Knock-out studies; Heterologous expression
Annotation: completeness partial, quality questionable.

Contig lacks AIS24865.1, AIS24866.1, AIS24867.1 as part of the NRPS

Genes, in cluster order
- dst22 (AIS24844.1): dst22. role: scaffold biosynthesis (shown by knock-out); domain order AMP-binding
- dst21 (AIS24845.1): dst21. predicted role: transport
- dst20 (AIS24846.1): dst20. predicted role: transport
- dst1 (AIS24847.1): dst1. predicted role: regulatory
- dst2 (AIS24848.1): dst2. role: scaffold biosynthesis (shown by knock-out); domain order Condensation_LCL
- dst4 (AIS24849.1): dst4
- dst5 (AIS24850.1): dst5. role: precursor biosynthesis (shown by knock-out)
- dst6 (AIS24851.1): dst6
- dst7 (AIS24852.1): dst7. role: precursor biosynthesis (shown by knock-out)
- dst8 (AIS24853.1): dst8. predicted role: biosynthetic, additional
- dst9 (AIS24854.1): dst9. predicted role: biosynthetic, additional; domain order NAD_binding_4
- dst10 (AIS24855.1): dst10. role: precursor biosynthesis (shown by knock-out); domains Glycos_transf_1
- dst11 (AIS24856.1): dst11. predicted role: biosynthetic, additional; domains NTP_transf_3
- dst12 (AIS24857.1): dst12. predicted role: biosynthetic, additional; domain order Aminotran_1_2
- dst13 (AIS24858.1): dst13
- dst15 (AIS24859.1): dst15. predicted role: biosynthetic, additional; domains PCMT
- dst16 (AIS24860.1): dst16. role: scaffold biosynthesis (shown by knock-out); domain order Condensation_LCL
- dst17 (AIS24861.1): dst17. predicted role: biosynthetic, additional; domain order PKS_ER
- dst18 (AIS24862.1): dst18. role: scaffold biosynthesis (shown by knock-out); domain order AMP-binding - PCP - Condensation_LCL
- dst3 (AIS24863.1): Dst3. predicted role: biosynthetic, additional; domains Aldedh
- dst19 (AIS24864.1): dst19. role: scaffold biosynthesis (shown by knock-out); domain order PCP

Assembly line
Modules named Unk have no recorded position, so they may be out of order or listed twice.
Module Unk01 on dst22 (NRPS type1): adenylation selecting 4-acetamidopyrrole-2-carboxylic acid. inactive
Module Unk04 on dst18 (NRPS type1): condensation (LCL) - adenylation selecting glycocyamine. inactive

References: PMID 25415678

This cluster makes disgocidine, distamycin, congocidine (MIBiG BGC0001147).

Compounds
- disgocidine: database ids chemspider:133391
- distamycin: C22H27N9O4, 481.2186 Da; SMILES CN1C=C(C=C1C(=O)NC2=CN(C(=C2)C(=O)NC3=CN(C(=C3)C(=O)NCCC(=N)N)C)C)NC=O; bioactivity: antibacterial, antifungal, cytotoxic; database ids pubchem:3115, chemspider:3003
- congocidine: C18H26N10O3, 430.2189 Da; SMILES CN1C=C(C=C1C(=O)NC2=CN(C(=C2)C(=O)NCCC(=N)N)C)NC(=O)CN=C(N)N; bioactivity: antibacterial, antifungal, cytotoxic; database ids pubchem:4461, chemspider:4306